Relations between molecules in a Homo sapiens pathway from INOH.
Pathway Commons derived these pairs by rule from the database's reactions. Any PMIDs belong to those reactions, and may not test the pair. Where INOH names a whole class, such as kinases, every member is listed, tested or not.

Each of D-Fructose 1-phosphate, dihydroxyacetone phosphate is consumed under control of ALDOA, ALDOB, ALDOC.
D-glyceraldehyde is consumed under control of ALDOA, ALDOC; ALDOB [PMID 2996495, 6284103, 6298387].
D-Fructose 1-phosphate is used to produce D-glyceraldehyde, dihydroxyacetone phosphate.
Each of dihydroxyacetone phosphate, D-glyceraldehyde is used to produce D-Fructose 1-phosphate.
ALDOA controls production of D-Fructose 1-phosphate, dihydroxyacetone phosphate; D-glyceraldehyde [PMID 2649152].
ALDOB controls production of D-Fructose 1-phosphate, dihydroxyacetone phosphate; D-glyceraldehyde [PMID 805723, 2649152, 2996495, 5353106, 5777313, 6284103 and 5 more].
ALDOC controls production of D-Fructose 1-phosphate, dihydroxyacetone phosphate; D-glyceraldehyde [PMID 4982047].
dihydroxyacetone phosphate reacts with D-glyceraldehyde.

Genes (3): ALDOA, ALDOB, ALDOC
Small molecules (3): D-Fructose 1-phosphate; D-glyceraldehyde; dihydroxyacetone phosphate

Pathway: D-Fructose 1-phosphate = Dihydroxy-acetone phosphate + D-Glyceraldehyde ( Fructose and Mannose metabolism )